Organism: Pseudomonas aeruginosa PAO1
Source: PAMDB

## Reactions of these enzymes among the pathway's metabolites
1. anthranilate + ATP + coenzyme A => anthraniloyl-CoA + AMP + diphosphate; enzyme: PqsA (pqsA)

## Proteins
Anthranilate synthase component 1 (trpE, PA0609); PqsA (pqsA, PA0996); Para-aminobenzoate synthase glutamine amidotransferase component II (pabA, PA0649); anthranilate synthase component II phenazine biosynthesis protein PhnB (phnB, PA1002); PqsD (pqsD, PA0999); PqsH (pqsH, PA2587); anthranilate synthase component I phenazine biosynthesis protein PhnA (phnA, PA1001)

## Metabolites
Hydrogen ion; ATP; AMP; Water; NADH; NAD+; Oxygen; coenzyme A; diphosphate; Carbon dioxide; pyruvate; anthranilate; anthraniloyl-CoA; L-glutamate; L-Glutamine; 3-oxodecanoate; chorismate; 2-heptyl-4(1H)-quinolone; 2-heptyl-3-hydroxy-4-quinolone

Pathway: 2-heptyl-3-hydroxy-4(1 H )-quinolone biosynthesis (PWY-6660)